Reaction: Parapyruvate <=> 4-Methylene-2-oxoglutarate + H2O
KEGG reaction R05078

Equation
Parapyruvate <=> 4-Methylene-2-oxoglutarate + H2O

Compounds
- H2O (C00001, H2O)
- Parapyruvate (C06033, C6H8O6)
- 4-Methylene-2-oxoglutarate (C06035, C6H6O5)

Substrate-product pairs
- Parapyruvate / 4-Methylene-2-oxoglutarate (RC00730)

Pathways
- Benzoate degradation (map00362)
- C5-Branched dibasic acid metabolism (map00660)
- Microbial metabolism in diverse environments (map01120)

Enzymes
- (EC 4.2.1.-)
